Caption: New hypotheses of AD involving GSK3 and p53. Our model supports that the pathway between Aβ and tau is via ROS, p53, and GSK3β. Note that there is a cycle in the diagram between GSK3β, Aβ, ROS, and p53 which can start at any point. Full details are in the text.
Paper: A Unifying Hypothesis for Familial and Sporadic Alzheimer's Disease. Carole J. Proctor, et al. Int J Alzheimers Dis. 2012;2012:978742. PMC3296276, F7
Pathway figure: New hypotheses of AD involving GSK3 and p53
